# GDP:D-mannose-1-phosphate guanylyltransferase
KEGG reaction R00883

Equation
GDP + D-Mannose 1-phosphate <=> Orthophosphate + GDP-mannose

Compounds
Orthophosphate (C00009, H3PO4)
GDP (C00035, C10H15N5O11P2)
GDP-mannose (C00096, C16H25N5O16P2)
D-Mannose 1-phosphate (C00636, C6H13O9P)

Substrate-product pairs
GDP-mannose / D-Mannose 1-phosphate (RC00002)

Pathways
Fructose and mannose metabolism (map00051)
Amino sugar and nucleotide sugar metabolism (map00520)
Metabolic pathways (map01100)

Enzymes
mannose-1-phosphate guanylyltransferase (GDP) (EC 2.7.7.22)

Cross-references
RHEA: 12908
